ctbp1 (ZFIN:ZDB-GENE-010130-1)
Organism: Danio rerio
Type: Gene Ontology causal activity model

Annotated activities:
- ctbp1l acts causally upstream of or within retinoic acid receptor signaling pathway [genetic interaction: PMID 20850014]